EC 1.14.18.4: phosphatidylcholine 12-monooxygenase (BRENDA)
Reaction: a 1-acyl-2-oleoyl-sn-glycero-3-phosphocholine + 2 ferrocytochrome b5 + O2 + 2 H+ = a 1-acyl-2-[(12R)-12-hydroxyoleoyl]-sn-glycero-3-phosphocholine + 2 ferricytochrome b5 + H2O
Class: Oxidoreductases > Acting on paired donors, with incorporation or reduction of molecular oxygen > With another compound as one donor, and incorporation of one atom of oxygen into the other donor
Synonyms: castor DELTA12-hydroxylase, CFAH12, CFAH12 protein, CpFAH, CpFAH12, DELTA12 oleate hydroxylase, FAH, FAH12, LFAH12, oleate 12-hydroxylase, oleate DELTA12-hydroxylase, oleate hydroxylase, oleoyl-12-hydroxylase, oxygenase, oleate DELTA12-mono, ricinoleic acid synthase
MetaCyc pathways: hydroxylated fatty acid biosynthesis (plants); ricinoleate biosynthesis

Protein:
- Ricinus communis, Claviceps purpurea [Van de Loo 1995, Lin 1996, Richards 1993, Meesapyodsuk 2008, Holic 2012, Yazawa 2013, Lin 2002]
- castor bean; Ricinus communis [Moreau 1981]
- A5HB93 (gene FAH12); Physaria lindheimeri [Dauk 2007]
- FAH12 (B4YQU1); Claviceps purpurea [Meesapyodsuk 2015, Yazawa 2014]
- FAH12 (D2CPE1) (castor bean); Ricinus communis [Dauk 2009]
- FAH12 (Q41131) (castor bean); Ricinus communis [Smith 2003]
- FAH12 (Q41131) (wild-type and OLE-1 mutant strain i.e. high-oleic castor mutant); Ricinus communis, Ricinus communis OLE-1 [Venegas-Caleron 2016]
- O81094; Physaria fendleri [Broun 1998]
- O81094 (desert mustard); Physaria fendleri [Smith 2003]

Natural substrates and products:
- biosynthesis of ricinoleic acid in Claviceps purpurea is catalyzed by the fungal desaturase-like hydroxylase; Claviceps purpurea [Meesapyodsuk 2008]
- in Lesquerella fendleri ricinoleic acid is efficiently elongated to lesquerolic acid in a reaction catalyzed by a condensing enzyme specific to hydroxy fatty acids; Physaria lindheimeri [Dauk 2007]
- 1-acyl-2-oleoyl-sn-glycero-3-phosphocholine + ferrocytochrome b5 + O2 -> 1-acyl-2-[(S)-12-hydroxyoleoyl]-sn-glycero-3-phosphocholine + ferricytochrome b5; Physaria fendleri, Ricinus communis [Smith 2003]
- 1-acyl-2-oleoyl-sn-glycero-3-phosphocholine + ferrocytochrome b5 + O2 -> 1-acyl-2-[(S)-12-hydroxyoleoyl]-sn-glycero-3-phosphocholine + ferricytochrome b5 + H2O; Ricinus communis [Lin 1996]
- cis-oleic acid + reduced acceptor + O2 -> ricinoleic acid + acceptor + H2O; Claviceps purpurea, Ricinus communis, Ricinus communis OLE-1 [Yazawa 2014, Venegas-Caleron 2016]
- oleate + ferrocytochrome P-450 + H+ + O2 -> 12-hydroxy-oleate + ferricytochrome P-450 + H2O (the enzyme is primarily a fatty acid hydroxylase, rather than a bifunctional oleate 12-hydroxylase-desaturase, involved in ricinoleic acid biosynthesis, overview); Physaria lindheimeri [Dauk 2007]
- oleic acid esterified to membrane lipid phosphatidylcholine + reduced acceptor + H+ + O2 -> hydroxy fatty acids in triacylglycerol + acceptor + H2O; Ricinus communis [Dauk 2009]

Substrates and products:
- the activitiy of oleoyl-12-hydroxylase seems unaffected by the fatty acid at the sn-1 position of 1-acyl-2-oleoyl-sn-glycero-3-phosphocholine. 1-acyl-2-ricinoleoyl-sn-glycero-3-phosphocholine is formed mostly by the hydroxylation of 1-acyl-2-oleoyl-sn-glycero-3-phosphocholine, not from the incorporation of ricinoleate into 1-acyl-2-ricinoleoyl-sn-glycero-3-phosphocholine, and 1-acyl-2-oleoyl-sn-glycero-3-phosphoethanolamine is less actively formed than 1-acyl-2-oleoyl-sn-glycero-3-phosphocholine; Ricinus communis [Lin 2002]
- the enzyme acts predominantly as a hydroxylase, introducing hydroxyl groups at the 12-position of oleic acid and palmitoleic acid. It also shows DELTA12 desaturase activities on 16C and 18C monounsaturated fatty acids and, to a much lesser extent, omega3 desaturase activities on ricinoleic acid, overview; Claviceps purpurea [Meesapyodsuk 2008]
- 1-acyl-2-oleoyl-sn-glycero-3-phosphocholine + ferrocytochrome b5 + O2 -> 1-acyl-2-[(S)-12-hydroxyoleoyl]-sn-glycero-3-phosphocholine + ferricytochrome b5 + H2O; Ricinus communis [Moreau 1981]
- a 1-acyl-2-oleoyl-sn-glycero-3-phosphocholine + 2 ferrocytochrome b5 + O2 + 2 H+ -> a 1-acyl-2-ricinoleoyl-sn-glycero-3-phosphocholine + 2 ferricytochrome b5 + H2O; Ricinus communis [Lin 2002]
- a 1-acyl-2-oleoyl-sn-glycero-3-phosphoethanolamine + 2 ferrocytochrome b5 + O2 + 2 H+ -> a 1-acyl-2-ricinoleoyl-sn-glycero-3-phosphoethanolamine + 2 ferricytochrome b5 + H2O; Ricinus communis [Lin 2002]
- cis-linoleic acid + reduced acceptor + O2 -> densipolic acid + acceptor + H2O; Physaria fendleri [Broun 1998]
- cis-oleic acid + reduced acceptor + O2 -> ricinoleic acid + acceptor + H2O; Physaria fendleri [Broun 1998]
- eicosenoic acid + reduced acceptor + O2 -> lesquerolic acid + acceptor + H2O; Physaria fendleri [Broun 1998]
- linoleic acid + ferrocytochrome P-450 + O2 -> linolenic acid + ferricytochrome P-450 + H2O; Claviceps purpurea [Meesapyodsuk 2008]
- oleate + ferrocytochrome P-450 + H+ + O2 -> 12-hydroxy-oleate + ferricytochrome P-450 + H2O; Claviceps purpurea [Meesapyodsuk 2008]
- oleate + ferrocytochrome P-450 + H+ + O2 -> 12-hydroxy-oleate + ferricytochrome P-450 + H2O (the enzyme is primarily a fatty acid hydroxylase rather than a bifunctional oleate 12-hydroxylase-desaturase, overview); Physaria lindheimeri [Dauk 2007]
- oleic acid + 2 ferrocytochrome b5 + O2 + 2 H+ -> ricinoleic acid + 2 ferricytochrome b5 + H2O; Claviceps purpurea [Meesapyodsuk 2015]
- oleic acid + 2 ferrocytochrome b5 + O2 + 2 H+ -> ricinoleic acid + 2 ferricytochrome b5 + H2O (product: i.e. 12-hydroxy-octadeca-cis-9-enoic acid); Claviceps purpurea [Holic 2012]
- palmitoleate + ferrocytochrome P-450 + H+ + O2 -> 12-hydroxypalmitoleate + ferricytochrome P-450 + H2O; Claviceps purpurea [Meesapyodsuk 2008]

Cofactors:
- NADH; Ricinus communis, Physaria fendleri, Physaria lindheimeri [Moreau 1981, Smith 2003, Dauk 2007]

Activators (+):
- EDTA (slight stimulation); Ricinus communis [Moreau 1981]

Inhibitors (-):
- no inhibition by KCN, CO and metapyrone; Ricinus communis [Moreau 1981]
- FeSO4; Ricinus communis [Moreau 1981]

KM:
- 0.004 mM for O2; Ricinus communis [Moreau 1981]

Function:
- physiological function (common castor bean seed lipids contain high levels of palmitic and linoleic acid in the initial stages of development. As development proceeds, the ricinoleic acid content constitutes up to 80% of the total fatty acids in mature seeds of the wild-type. In the high-oleic mutant seed, embryos mostly accumulate palmitic, oleic and linoleic in the first stages of development, which is followed by an important accumulation of oleic acid during seed maturation. The ricinoleic acid content remains low in these seeds throughout development); Ricinus communis [Venegas-Caleron 2016]

Localisation:
- endoplasmic reticulum; Ricinus communis [Richards 1993]
- membrane (an integral membrane protein, proposed topological model, overview); Ricinus communis [Venegas-Caleron 2016]
- microsome; Ricinus communis [Moreau 1981, Lin 1996]

Source tissue:
- sclerotium; Claviceps purpurea [Meesapyodsuk 2008]
- seed; Ricinus communis, Physaria fendleri, Physaria lindheimeri [Moreau 1981, Broun 1998, Richards 1993, Dauk 2007, Dauk 2009]
- seed (fatty acid profiles during the development of wild-type castor bean seeds and OLE-1 mutant seeds, overview); Ricinus communis [Venegas-Caleron 2016]

Variants:
- fusion enzyme of castor bean oleate 12-hydroxylase and tobacco cytochrome b5; Ricinus communis [Dauk 2009]
- optimization of the recombinant enzyme from gene FAH12 overexpression in Schizosaccharomyces pombe, overview. The enzyme product is toxic for the yeast cells. Gene plg7, encoding phospholipase A2, acts as a multicopy suppressor restoring the growth defect by removing ricinoleic acid from phospholipids and inducing secretion of a part of the released free ricinoleic acid into culture media. Overexpression of Schizosaccharomyces pombe triglyceride (TG) lipase encoded by gene ptl2, but not the expression of the TG lipases encodd by ptl1 and ptl3, suppresses the growth defect induced by ricinoleic acid production, and the culture grown at 20°C secretes free ricinoleic acid into media like plg7 overexpression. Suppression by ptl2 is independent of plg7, and a large amount of free ricinoleic acid is accumulated in the cells concomitant with the decrease in ricinoleic acid moieties in phospholipids. The suppression by ptl2 is attenuated by bromoenol lactone (BEL), a phospholipase A2 specific inhibitor, suggesting that Ptl2p may have phospholipase activity. Simultaneous overexpression of ptl2 and plg7 in the FAH12 integrant increases secretion and intracellular accumulation of ricinoleic acid 1.2 and 1.3fold, respectively, compared to those with single overexpression of plg7 on day 10 at 20°C. Method optimization and evaluation, overview; Claviceps purpurea [Yazawa 2014]
- F49S/V242A/H319Q (naturally occuring mutation in the OLE-1 mutant strain i.e. high-oleic castor mutant. Residue F49 is located in domain I, residue V242 in transmembrane domain TM3, and residue H319 in the His box III or domain IX, respectively, In the high-oleic mutant seed, embryos mostly accumulate palmitic, oleic and linoleic in the first stages of development, which is followed by an important accumulation of oleic acid during seed maturation. The ricinoleic acid content remains low in these seeds throughout development, in contrast to the wild-type seeds. Comparison of fatty acid profiles of seeds. The mutant displays a phenotype similar to the control cells that are transformed with the empty pYES2 plasmid. Structural effect of the mutations, overview); Ricinus communis [Venegas-Caleron 2016]
- M295L (site-directed mutagenesis, expression of the mutant FAH12gene in yeast does not result in any obvious changes in the ratio of hydroxy and diunsaturated fatty acids accumulating); Physaria lindheimeri [Dauk 2007]

Subunits:
- topology predictions for the castor DELTA12-hydroxylase. The RcFAH12 sequence is divided into nine consecutive domains from I through to IX: domain I is the cytosolic N-terminal region, domain II is two transmembrane helices (TM1 and TM2) connected by a short ER luminal loop, domain III is a short cytosolic loop containing the first histidine box that is involved in the catalytic site, domain IV is the first peripheral membrane-associated segment (PMS1), domain V is the second short cytosolic loop containing the second histidine box, domain VI is the second peripheral membrane-associated region (PMS2), domain VII is the third short cytosolic loop, domain VIII is the second group of transmembrane helices (TM3 and TM4) that are connected by a short ER luminal loop, and domain IX is the cytosolic C terminus containing the third histidine motif; Ricinus communis [Venegas-Caleron 2016]
- x * 44000, deduced from gene sequence; Ricinus communis [Van de Loo 1995]

Molecular weight:
- 44000 Da (x * 44000, deduced from gene sequence); Ricinus communis [Van de Loo 1995]

pH optimum:
- 6.3; Ricinus communis [Lin 1996]
- 7 (assay at); Ricinus communis [Moreau 1981]
- 7.2 (assay at); Claviceps purpurea [Yazawa 2014]

Temperature optimum:
- 23 °C; Ricinus communis [Lin 1996]
- 30 °C (assay at); Ricinus communis, Claviceps purpurea [Moreau 1981, Yazawa 2014]

Cloning:
- encoded enzyme has both hydroxylase and desaturase activities; Physaria fendleri [Broun 1998]
- expression in Arabidopsis thaliana; Physaria fendleri, Ricinus communis [Smith 2003]
- expression in Pichia pastoris; Claviceps purpurea [Meesapyodsuk 2015]
- expression in Schizosaccharomyces pombe; Claviceps purpurea [Holic 2012, Yazawa 2013]
- FAH gene, unrooted phylogenetic analysis, functional expression in Saccharomyces cerevisiae, expression in transgenic Arabidopsis thaliana plants under control of a seed-specific promoter; Claviceps purpurea [Meesapyodsuk 2008]
- fatty acyl desaturase homolog; Ricinus communis [Van de Loo 1995]
- gene FAH12, recombinant overexpression in Schizosaccharomyces pombe strain ARC010-1, RT-PCR enzyme expression analysis. The enzyme product is toxic for the cells. Gene plg7, encoding phospholipase A2, acts as a multicopy suppressor restoring the growth defect by removing ricinoleic acid from phospholipids and inducing secretion of a part of the released free ricinoleic acid into culture media; Claviceps purpurea [Yazawa 2014]
- gene FAH12, subcloning in Escherichia coli strain DH5alpha, expression in Saccharomyces cerevisiae results in the synthesis of ricinoleic acid and very low levels of di-unsaturated fatty acids. Expression of LlinFAH12 in Arabidopsis thaliana seeds results in hydroxy fatty acid accumulation, fatty acid composition in transformed compared to wild-type plants, overview; Physaria lindheimeri [Dauk 2007]
- gene RcFAH12, DNA and amino acid sequence determination and analysis, sequence comparisons, quantitative real-time PCR enzyme expression analysis, recombinant expression of wild-type and mutant enzymes in Saccharomyces cerevisiae strain W303-1A, fatty acid analysis; Ricinus communis [Venegas-Caleron 2016]
- PCR-amplification, plant transformation by heat shock transformation of Agrobacterium tumefaciens (GV3101) with vector, expression in EMS mutant or T-DNA insertion lines of Arabidopsis thaliana deficient in the production of the enzymes diacylglycerol acyltransferase-1 (DGAT1), phospholipid: diacylglycerol acyltransferase-1 (PDAT1) and the homologue of PDAT1 phospholipid: diacylglycerol acyltransferase-2 (PDAT2); Ricinus communis [Dauk 2009]

Application:
- synthesis (CpFAH, thet D12 oleate hydroxylase of nonplant origin, is a good candidate for the transgenic production of hydroxyl fatty acids in oilseed crops); Claviceps purpurea [Meesapyodsuk 2008]
- synthesis (at the normal growth temperature of 30°C, Schizosaccharomyces pombe cells harboring FAH12 expression vector grow poorly when the FAH12 gene expression is induced. At 37°C, there is almost no growth inhibition. After preliminary growth at 37°C followed by a 5-day incubation at 20°C , the level of ricinoleic acid reaches 137.4 microg/ml of culture which corresponds to 52.6% of total fatty acids); Claviceps purpurea [Holic 2012]
- synthesis (coexpression of fatty acid hydroxylase FAH and diacylglycerol acyl transferase DGAT1 in Pichia pastoris produces higher lipid contents and ricinoleic acid levels than expression of FAH alone. Coexpression in a mutant haploid strain defective in the DELTA12 desaturase activity results in a higher level of ricinoleic acid than that in the diploid strain. The ricinoleic acid produced is mainly distributed in the neutral lipid fractions, particularly the free fatty acid form, but with little in the polar lipids); Claviceps purpurea [Meesapyodsuk 2015]
- synthesis (overexpression of multicopy suppressor Plg7, encoding phospholipase A2, in combinantion with oleate DELTA12-hydroxylase gene FAH12 enables Schizosaccharomyces pombe cells to secrete free ricinoleic acid into culture media. The FAH12 integrant in the absence of the overexpressed plg7 reaches 200 microg/ml of intracellular ricinoleic acid and only 69.3 microg/ml in culture media. The FAH12 integrant harboring the plg7 multicopy plasmid secretes ricinoleic acid in the media (184.5 microg/ml) without decreasing the amount in the cells); Claviceps purpurea [Yazawa 2013]

Names used:
- castor DELTA12-hydroxylase; Ricinus communis [Venegas-Caleron 2016]
- CFAH12; Ricinus communis [Smith 2003]
- CFAH12 protein; Ricinus communis [Dauk 2009]
- CpFAH; Claviceps purpurea [Meesapyodsuk 2008]
- CpFAH12; Claviceps purpurea [Yazawa 2014]
- DELTA12 oleate hydroxylase; Claviceps purpurea [Meesapyodsuk 2008]
- FAH; Claviceps purpurea [Meesapyodsuk 2015]
- FAH12; Claviceps purpurea, Ricinus communis [Holic 2012, Venegas-Caleron 2016]
- LFAH12; Physaria fendleri [Smith 2003]
- oleate 12-hydroxylase; Physaria lindheimeri, Ricinus communis [Dauk 2007, Dauk 2009, Venegas-Caleron 2016]
- oleate DELTA12-hydroxylase; Claviceps purpurea [Holic 2012, Yazawa 2014]
- oleate hydroxylase; Claviceps purpurea [Meesapyodsuk 2008]
- oleoyl-12-hydroxylase; Ricinus communis [Lin 2002]

References:
[Moreau 1981] Moreau, R.A.; Stumpf, P.K. Recent studies of the enzymic synthesis of ricinoleic acid by developing castor beans (1981), Plant Physiol., 67, 672-676.
[Van de Loo 1995] Van de Loo, F.J.; Broun, P.; Turner, S.; Somerville, C. An oleate 12-hydroxylase from Ricinus communis L. is a fatty acyl desaturase homolog (1995), Proc. Natl. Acad. Sci. USA, 92, 6743-6747.
[Broun 1998] Broun, P.; Boddupalli, S.; Somerville, C. A bifunctional oleate 12-hydroxylase: desaturase from Lesquerella fendleri (1998), Plant J., 13, 201-210.
[Lin 1996] Lin, J.T.; McKeon, T.A.; Goodrich-Tanrikulu, M.; Stafford, A.E. Characterization of oleoyl-12-hydroxylase in castor microsomes using the putative substrate, 1-acyl-2-oleoyl-sn-glycero-3-phosphocholine (1996), Lipids, 31, 571-577.
[Richards 1993] Richards, D.E.; Taylor, R.D.; Murphy, D.J. Localization and possible substrate requirement of the oleate 12-hydroxylase of developing Ricinus communis seeds (1993), Plant Physiol. Biochem., 31, 89-94.
[Smith 2003] Smith, M.A.; Moon, H.; Chowrira, G.; Kunst, L. Heterologous expression of a fatty acid hydroxylase gene in developing seeds of Arabidopsis thaliana (2003), Planta, 217, 507-516.
[Meesapyodsuk 2008] Meesapyodsuk, D.; Qiu, X. An oleate hydroxylase from the fungus Claviceps purpurea: cloning, functional analysis, and expression in Arabidopsis (2008), Plant Physiol., 147, 1325-1333.
[Dauk 2007] Dauk, M.; Lam, P.; Kunst, L.; Smith, M.A. A FAD2 homologue from Lesquerella lindheimeri has predominantly fatty acid hydroxylase activity (2007), Plant Sci., 173, 43-49.
[Dauk 2009] Dauk, M.; Lam, P.; Smith, M. The role of diacylglycerol acyltransferase-1 and phospholipid: diacylglycerol acyltransferase-1 and -2 in the incorporation of hydroxy fatty acids into triacylglycerol in Arabidopsis thaliana expressing a castor bean oleate 12-hydroxylase gene (2009), Botany, 87, 552-560.
[Holic 2012] Holic, R.; Yazawa, H.; Kumagai, H.; Uemura, H. Engineered high content of ricinoleic acid in fission yeast Schizosaccharomyces pombe (2012), Appl. Microbiol. Biotechnol., 95, 179-187.
[Yazawa 2013] Yazawa, H.; Kumagai, H.; Uemura, H. Secretory production of ricinoleic acid in fission yeast Schizosaccharomyces pombe (2013), Appl. Microbiol. Biotechnol., 97, 8663-8671.
[Meesapyodsuk 2015] Meesapyodsuk, D.; Chen, Y.; Ng, S.H.; Chen, J.; Qiu, X. Metabolic engineering of Pichia pastoris to produce ricinoleic acid, a hydroxy fatty acid of industrial importance (2015), J. Lipid Res., 56, 2102-2109.
[Lin 2002] Lin, J.T.; Chen, J.M.; Chen, P.; Liao, L.P.; McKeon, T.A. Molecular species of PC and PE formed during castor oil biosynthesis (2002), Lipids, 37, 991-995.
[Yazawa 2014] Yazawa, H.; Ogiso, M.; Kumagai, H.; Uemura, H. Suppression of ricinoleic acid toxicity by ptl2 overexpression in fission yeast Schizosaccharomyces pombe (2014), Appl. Microbiol. Biotechnol., 98, 9325-9337 .
[Venegas-Caleron 2016] Venegas-Caleron, M.; Sanchez, R.; Salas, J.J.; Garces, R.; Martinez-Force, E. Molecular and biochemical characterization of the OLE-1 high-oleic castor seed (Ricinus communis L.) mutant (2016), Planta, 244, 245-258 .